Pathway figure: Pathway information of glycolysis/gluconeogenesis
Paper: Gene Expression Profiling of Grass Carp (Ctenopharyngodon idellus) and Crisp Grass Carp. Ermeng Yu, et al. Int J Genomics. 2014;2014:639687. PMC4266764, F2

Caption: Pathway information of glycolysis/gluconeogenesis. Green boxes denote signaling pathway protein. Red stars mark the genes of differential expression including upregulated and downregulated genes: box 2.7.1.1 for hexokinase-1 and hexokinase-2, box 2.7.1.11 for phosphofructokinase (muscle a), box 4.2.1.11 for enolase-3 (beta, muscle), box 1.2.4.1 for pyruvate dehydrogenase (lipoamide) alpha-1a, and box 1.2.1.5 for aldehyde dehydrogenase-3 family (member D1). was formed from all differentially expressed genes that were analysed using DAVID Bioinformatics Resources 6.7 (http://david.abcc.ncifcrf.gov/).
